4-(4-(3-(4-trifluoromethoxy-phenyl)ureido)cyclohexyloxy)benzoic acid
Mus musculus, Comparative Toxicogenomics Database, MeSH C572961

4-(4-(3-(4-trifluoromethoxy-phenyl)ureido)cyclohexyloxy)benzoic acid results in decreased expression of protein:
- Acta2, Ccl2, Cxcl1, Cxcl2, Fn1, Icam1, Tgfb1, Tnf (PMID 25377915)

4-(4-(3-(4-trifluoromethoxy-phenyl)ureido)cyclohexyloxy)benzoic acid results in increased activity of protein:
- Ppara, Ppard, Pparg (PMID 25377915)

4-(4-(3-(4-trifluoromethoxy-phenyl)ureido)cyclohexyloxy)benzoic acid results in decreased cleavage of protein:
- Casp3, Parp1 (PMID 25377915)

4-(4-(3-(4-trifluoromethoxy-phenyl)ureido)cyclohexyloxy)benzoic acid results in decreased expression of protein modified form:
- Rela, Smad3 (PMID 25377915)

4-(4-(3-(4-trifluoromethoxy-phenyl)ureido)cyclohexyloxy)benzoic acid results in decreased activity of protein:
- Ephx2 (PMID 25377915)

Effects on cell and tissue processes:
- 4-(4-(3-(4-trifluoromethoxy-phenyl)ureido)cyclohexyloxy)benzoic acid results in decreased positive regulation of macrophage chemotaxis, in Kidney (PMID 25377915)
- 4-(4-(3-(4-trifluoromethoxy-phenyl)ureido)cyclohexyloxy)benzoic acid results in decreased positive regulation of neutrophil extravasation, in Kidney (PMID 25377915)
